Proposed G-type lignin biosynthesis pathway in Pinus massoniana rhizomes
Unveiling the GA4-Ferulic Acid Regulatory Axis: Redox-Mediated Suberization Governs Adventitious Rooting Recalcitrance in Pinus massoniana. Yin Wang, et al. Plants (Basel). 2025 Nov;14(21). PMC12609085, F8

Proposed G-type lignin biosynthesis pathway in Pinus massoniana rhizomes. Lignin precursors identified in this work are highlighted. Blue frames: precursors whose content did not differ significantly between CT (200 mg·L−1 NAA) and GA4 (200 mg·L−1 NAA + 100 mg·L−1 GA4) treatments at 20 days after cutting. Red frames: precursors whose content differed significantly between CT and GA4 treatments at 20 days after cutting
